Organism: Vibrio parahaemolyticus RIMD 2210633
Source: RegPrecise 3
Regulator type: Transcription factor
Size: 1 genes in 1 operons
Method: comparative genomics reconstruction; positions are relative to the first gene's start codon

Regulated operons:
- PF00892. Site: ATCTGTACCCA-(13)-ATCTGTCACTT-(8)-CACTGTACCTA at -104 (score 15.9). Genes: PF00892 (VPA0119): Permeases of the drug/metabolite transporter (DMT) superfamily.

Regulon: VEA_000881 regulon
Biological process: Metabolite transport
Regulator family: GntR/MocR
Regulator locus tag: VPA0118
Regulog: VEA_000881 - Vibrionales
